Schematic summary detailing the distinct UPR pathways regulated by hypercholesterolemia and aging within aortic and lung tissues in a murine model of atherosclerosis
Aging and Hypercholesterolemia Differentially Affect the Unfolded Protein Response in the Vasculature of ApoE −/− Mice. Yuxiang Zhou, et al. J Am Heart Assoc. 2021 Sep 21;10(18):e020441. PMC8649520, F7

In ApoE −/− mice, the consumption of a WD induces hypercholesterolemia, and activates the 3 branches of the unfolded protein response (UPR) that are initiated by the activation of ATF6α (orange), PERK (blue), and IRE1α (gray) in the endoplasmic reticulum (ER). Key activated signaling components (red) were assessed by Western blotting and are indicated by green arrows. The activation of these 3 pathways results in the transcriptional upregulation of genes that facilitate adaptation (Bip and Pdi) and apoptosis (Chop) through ATF6α, ATF4, and XBP1s. Collectively, UPR‐related signaling cascades and the downstream transcription activation steps determine the balance between adaptation and apoptosis. Aging selectively activates the ATF6α pathway, which tips the balance toward apoptosis. ATF6α indicates activating transcription factor 6 alpha; BiP, immunoglobulin heavy chain‐binding protein; CHOP, C/EBP homologous transcription factor; ER, endoplasmic reticulum; IRE1α, inositol‐requiring enzyme 1 alpha; ND, normal chow diet; PDI, protein disulfide isomerase; p‐eIF2α, phosphorylated alpha subunit of the eukaryotic translation initiation factor 2; p‐PERK, phosphorylated pancreatic ER eIF2‐alpha kinase; UPR, unfolded protein response; and WD, Western diet.

Text mining of the figure suggests these Homo sapiens genes: ATF6, ATF4, ELF2, APOE
